Biostimulant Effects of Chaetomium globosum and Minimedusa polyspora Culture Filtrates on Cichorium intybus Plant: Growth Performance and Metabolomic Traits
Biostimulant Effects of Chaetomium globosum and Minimedusa polyspora Culture Filtrates on Cichorium intybus Plant: Growth Performance and Metabolomic Traits. Veronica Spinelli, et al. Front Plant Sci. 2022;13:879076. PMC9134003, F9

Putative metabolic pathway involved in chicoric acid biosynthesis in C. intybus roots. In bold are reported the identified metabolites. EPS: acyltransferase.
